Reaction: adenosine 3',5'-bisphosphate (MNXM1103458) + H(+) (MNXM1) + androsterone 3alpha-sulfate (MNXM42074) = 3'-phosphoadenylyl sulfate (MNXM1104555) + androsterone (MNXM730462)
Mass and charge balanced.
Compounds:
- adenosine 3',5'-bisphosphate (MNXM1103458; chebi:58343), C10H11N5O10P2, charge -4, SMILES NC1=NC=NC2=C1N=CN2[C@@H]1O[C@H](COP(=O)([O-])[O-])[C@@H](OP(=O)([O-])[O-])[C@H]1O
- H(+) (MNXM1; mnx:PROTON), H, charge 1, SMILES [H+]
- androsterone 3alpha-sulfate (MNXM42074; chebi:133003), C19H29O5S, charge -1, SMILES C[C@]12CC[C@@H](OS(=O)(=O)[O-])C[C@@H]1CC[C@@H]1[C@@H]2CC[C@]2(C)C(=O)CC[C@@H]12
- 3'-phosphoadenylyl sulfate (MNXM1104555; chebi:58339), C10H11N5O13P2S, charge -4, SMILES NC1=NC=NC2=C1N=CN2[C@@H]1O[C@H](COP(=O)([O-])OS(=O)(=O)[O-])[C@@H](OP(=O)([O-])[O-])[C@H]1O
- androsterone (MNXM730462; chebi:16032), C19H30O2, charge 0, SMILES C[C@]12CC[C@@H](O)C[C@@H]1CC[C@@H]1[C@@H]2CC[C@]2(C)C(=O)CC[C@@H]12

The same reaction in each source database:
- MetaCyc: 3'-phosphoadenylyl-sulfate + androsterone => adenosine 3',5'-bisphosphate + androsterone sulfate + H+
- Rhea: androsterone + 3'-phosphoadenylyl sulfate = androsterone 3alpha-sulfate + adenosine 3',5'-bisphosphate + H(+)

Names: steroid sulfotransferase
EC numbers: 2.8.2.15 (steroid sulfotransferase)
Source identifiers: MetaCyc RXN-20216, Rhea 60644
MetaNetX MNXR171536
